HXT1 (SGD:S000001136)
Organism: Saccharomyces cerevisiae S288C
Type: Gene Ontology causal activity model

Annotated activities:
- HXT1 has D-glucose transmembrane transporter activity [author statement supported by traceable reference: PMID 10618490]
- HXT1 has fructose transmembrane transporter activity [mutant phenotype: PMID 7651133]
- HXT1 has galactose transmembrane transporter activity [author statement supported by traceable reference: PMID 10618490]
- HXT1 has mannose transmembrane transporter activity [author statement supported by traceable reference: PMID 10618490]
- HXT1 acts in D-glucose transmembrane transport [mutant phenotype: PMID 2046678]
- HXT1 acts in mannose transmembrane transport [mutant phenotype: PMID 2046678]
- HXT1 has pentose transmembrane transporter activity [mutant phenotype: PMID 17180689]
Other statements:
- HXT1 (located in cell periphery) [high throughput direct assay: PMID 26928762]
- HXT1 (located in plasma membrane) [direct assay: PMID 24124599]